Reaction: NAD+ + H2O + Nitrite <-> NADH + H+ + Nitrate (SABIO-RK)
Pathways: Metabolic pathways; Microbial metabolism in diverse environments; Nitrogen metabolism
KEGG Reaction: R00794